MNXR199875: reaction in the MetaNetX namespace

Reaction: a tetrahydrofolate (MNXM13027) + 3-formamidosalicyl-[AntG acyl-carrier protein] (MNXM1562621) = 3-aminosalicyl-[AntG acyl-carrier protein] (MNXM1562619) + an N10-formyltetrahydrofolate (MNXM8615)
Not balanced or not checked.
Compounds:
- a tetrahydrofolate (MNXM13027; metacycM:THF-GLU-N), C19H21N7O5*, charge -1, SMILES [*]C(=O)CC[C@H](NC(=O)C1=CC=C(NC[C@H]2CNC3=C(N2)C(=O)NC(N)=N3)C=C1)C(=O)[O-]
- 3-formamidosalicyl-[AntG acyl-carrier protein] (MNXM1562621; metacycM:3-Formamidosalicyl-AntG), C22H30N4O11PS*2, charge -1, SMILES [*]N[C@@H](COP(=O)([O-])OCC(C)(C)[C@@H](O)C(=O)NCCC(=O)NCCSC(=O)C1=CC=CC(NC=O)=C1O)C([*])=O
- 3-aminosalicyl-[AntG acyl-carrier protein] (MNXM1562619; metacycM:3-Aminosalicyl-AntG), C21H30N4O10PS*2, charge -1, SMILES [*]N[C@@H](COP(=O)([O-])OCC(C)(C)[C@@H](O)C(=O)NCCC(=O)NCCSC(=O)C1=CC=CC(N)=C1O)C([*])=O
- an N10-formyltetrahydrofolate (MNXM8615; metacycM:FORMYL-THF-GLU-N), C20H21N7O6*, charge -1, SMILES [*]C(=O)CC[C@H](NC(=O)C1=CC=C(N(C=O)C[C@H]2CNC3=C(N2)C(=O)NC(N)=N3)C=C1)C(=O)[O-]
EC numbers: 2.1.2

The same reaction in each source database:
- MetaCyc RXN-23203: 3-aminosalicyl-[AntG acyl-carrier protein] + an N10-formyltetrahydrofolate => 3-formamidosalicyl-[AntG acyl-carrier protein] + a tetrahydrofolate
